Reaction: dGTP [side 1] = dGTP [side 2]
Mass and charge balanced. Transport between compartments.
Compounds:
- dGTP (MNXM344; chebi:61429), C10H12N5O13P3, charge -4, SMILES NC1=NC2=C(N=CN2[C@H]2C[C@H](O)[C@@H](COP(=O)([O-])OP(=O)([O-])OP(=O)([O-])[O-])O2)C(=O)N1

The same reaction in each source database:
- BiGG: DGTP C10H12N5O13P3 [mitochondrion] = DGTP C10H12N5O13P3 [cytosol]
- BiGG: DGTP C10H12N5O13P3 [nucleus] = DGTP C10H12N5O13P3 [cytosol]
- BiGG: DGTP C10H12N5O13P3 [model boundary] = DGTP C10H12N5O13P3 [mitochondrion]
- BiGG: DGTP C10H12N5O13P3 [model boundary] = DGTP C10H12N5O13P3 [nucleus]
- BiGG: DGTP C10H12N5O13P3 [model boundary] = DGTP C10H12N5O13P3 [extracellular]
- ModelSEED: dGTP [outside] = dGTP [inside]
- VMH: dGTP [extracellular] => dGTP [cytosol]
- VMH: dGTP [cytosol] => dGTP [mitochondrion]
- VMH: dGTP [cytosol] => dGTP [nucleus]

Names: Transport of dGTP into mitochondria; DGTP diffusion in nucleus; Demand for dGTP, Mitochondrial; Demand for dGTP, Nuclear; Exchange of dGTP; TRANS-RXNAVI-26378.ce.brachyexp.DGTP_DGTP; Dinucleoside transport (dGTP)

Source identifiers: BiGG DGTPtm_cho, BiGG DGTPtn, BiGG DM_dgtp_m, BiGG DM_dgtp_n, BiGG EX_dgtp_e, ModelSEED rxn12648, VMH DGTPt, VMH DGTPtm, VMH DGTPtn
MetaNetX MNXR97328
